Pyrimidine metabolism in Saccharomyces cerevisiae S288C
Subsystem of yeast-GEM, a genome-scale metabolic model of Saccharomyces cerevisiae S288C, version 9.1.1. It holds 68 reactions and 36 genes.

- 2 ATP + bicarbonate + H2O + L-glutamine => 2 ADP + carbamoyl phosphate + 2 H+ + L-glutamate + phosphate in the cytoplasm. carbamoyl-phosphate synthase (glutamine-hydrolysing) (EC 2.1.3.2, 6.3.5.5), encoded by URA2 or (CPA2 and CPA1).
- carbamoyl phosphate + L-aspartate => H+ + N-carbamoyl-L-aspartate + phosphate in the cytoplasm. aspartate carbamoyltransferase (EC 2.1.3.2, 6.3.5.5), encoded by URA2.
- (S)-dihydroorotate + H2O <=> H+ + N-carbamoyl-L-aspartate in the cytoplasm. dihydroorotase (EC 3.5.2.3), encoded by URA4. PMID 2897615.
- dCMP + H+ + H2O <=> ammonium + dUMP in the cytoplasm. dCMP deaminase (EC 3.5.4.12), encoded by DCD1.
- 5,10-methylenetetrahydrofolate + dUMP => dihydrofolic acid + dTMP in the cytoplasm. thymidylate synthase (EC 2.1.1.45), encoded by CDC21.
- ATP + dTMP => ADP + dTDP in the cytoplasm. dTMP kinase (EC 2.7.4.9), encoded by CDC8.
- ATP + dTDP => ADP + dTTP in the cytoplasm. nucleoside diphosphate kinase (EC 2.7.4.6), encoded by YNK1.
- dTMP + H2O => phosphate + thymidine in the cytoplasm. 5'-nucleotidase (dTMP), encoded by YGK1 or YBR242W.
- ATP + thymidine => ADP + dTMP + H+ in the cytoplasm. thymidine kinase (ATP:thymidine), no gene assigned.
- ATP + dUMP => ADP + dUDP in the cytoplasm. uridylate kinase (dUMP) (EC 2.7.4.14), encoded by URA6.
- ATP + dUDP <=> ADP + dUTP in the cytoplasm. nucleoside diphosphate kinase (EC 2.7.4.6), encoded by YNK1.
- dUTP + H2O => diphosphate + dUMP + H+ in the cytoplasm. dUTP diphosphatase (EC 3.6.1.23), encoded by HAM1 or DUT1.
- dUMP + H2O => 2'-deoxyuridine + phosphate in the cytoplasm. 5'-nucleotidase (dUMP), no gene assigned.
- 2'-deoxyuridine + ATP => ADP + dUMP + H+ in the cytoplasm. deoxyuridine kinase (ATP:deoxyuridine), no gene assigned.
- (S)-dihydroorotate + fumarate => orotate + succinate in the cytoplasm. dihydoorotic acid dehydrogenase (EC 1.3.98.1), encoded by URA1. PMID 1409592.
- diphosphate + orotidine 5'-(dihydrogen phosphate) <=> orotate + PRPP in the cytoplasm. orotate phosphoribosyltransferase (EC 2.4.2.10), encoded by URA5 or URA10.
- PRPP + uracil => diphosphate + UMP in the cytoplasm. uracil phosphoribosyltransferase (EC 2.4.2.9), encoded by FUR1.
- ATP + UMP => ADP + UDP in the cytoplasm. UMP kinase (EC 2.7.4.14), encoded by URA6.
- H2O + UDP => H+ + phosphate + UMP in the cytoplasm. nucleoside diphosphatase (EC 3.6.1.5), encoded by YND1. PMID 10409709.
- H2O + UDP => H+ + phosphate + UMP in the Golgi. nucleoside diphosphatase (EC 3.6.1.42), encoded by GDA1.
- ATP + UDP => ADP + UTP in the cytoplasm. nucleoside-diphosphate kinase (ATP:UDP) (EC 2.7.4.6), encoded by YNK1.
- ATP + H2O + L-glutamine + UTP => ADP + CTP + 2 H+ + L-glutamate + phosphate in the cytoplasm. CTP synthase (glutamine) (EC 6.3.4.2), encoded by URA7 or URA8.
- CTP + H2O => CDP + H+ + phosphate in the cytoplasm. nucleoside triphosphatase (EC 3.6.1.5), encoded by YND1.
- CDP + H2O => CMP + H+ + phosphate in the cytoplasm. nucleoside diphosphatase (EC 3.6.1.5), encoded by YND1.
- ATP + CDP => ADP + CTP in the cytoplasm. nucleoside diphosphate kinase (EC 2.7.4.6), encoded by YNK1.
- CTP + H+ + TRX1 => dCTP + H2O + TRX1 disulphide in the cytoplasm. ribonucleoside-triphosphate reductase (CTP), encoded by TRX2. alternative MetaNetX ID MNXR137378 (PR #220) | model.S(601,742) curated (PR #222)
- dCTP + H+ + H2O => ammonium + dUTP in the cytoplasm. dCTP deaminase (EC 3.5.4.12), encoded by DCD1.
- CDP + H+ + TRX1 => dCDP + H2O + TRX1 disulphide in the cytoplasm. ribonucleotide reductase (EC 1.17.4.1), encoded by RNR1 or RNR4 or RNR3 or RNR2. alternative MetaNetX ID MNXR137339 (PR #220) | model.S(601,747) curated (PR #222)
- ATP + dCDP => ADP + dCTP in the cytoplasm. nucleoside diphosphate kinase (EC 2.7.4.6), encoded by YNK1.
- ATP + dCMP <=> ADP + dCDP in the cytoplasm. cytidylate kinase (dCMP), encoded by URA6.
- ammonium + ATP + UTP => ADP + CTP + 2 H+ + phosphate in the cytoplasm. CTP synthase (NH3) (EC 6.3.4.2), encoded by URA7 or URA8.
- H2O + UTP => H+ + phosphate + UDP in the cytoplasm. nucleoside triphosphatase (EC 3.6.1.5), encoded by YND1. PMID 10409709.
- H+ + UTP + TRX1 => dUTP + H2O + TRX1 disulphide in the cytoplasm. ribonucleoside-triphosphate reductase (UTP), encoded by TRX2. alternative MetaNetX ID MNXR137379 (PR #220) | model.S(601,744) curated (PR #222)
- H+ + orotidine 5'-(dihydrogen phosphate) => CO2 + UMP in the cytoplasm. orotidine-5'-phosphate decarboxylase (EC 4.1.1.23), encoded by URA3.
- CDP + H+ + TRX1 => dCDP + H2O + TRX1 disulphide in the nucleus. ribonucleotide reductase (EC 1.17.4.1), encoded by RNR1 or RNR4 or RNR3 or RNR2. alternative MetaNetX ID MNXR137339 (PR #220) | model.S(607,748) curated (PR #222)
- ATP + UMP => ADP + UDP in the nucleus. UMP kinase (EC 2.7.4.14), encoded by URA6.
- ATP + dUMP => ADP + dUDP in the nucleus. uridylate kinase (dUMP) (EC 2.7.4.14), encoded by URA6.
- dCMP + H2O => deoxycytidine + phosphate in the cytoplasm. 5'-nucleotidase (dCMP), encoded by YGK1 or YBR242W.
- deoxycytidine + H+ + H2O => 2'-deoxyuridine + ammonium in the cytoplasm. deoxycytidine deaminase (EC 3.5.4.5), encoded by CDD1.
- CMP + H2O => cytosine + ribose-5-phosphate in the cytoplasm. CMP nucleosidase, no gene assigned.
- cytosine + H+ + H2O => ammonium + uracil in the cytoplasm. cytosine deaminase (EC 3.5.4.1), encoded by FCY1.
- ribose-5-phosphate + uracil <=> H2O + pseudouridine 5'-phosphate in the cytoplasm. yUMP synthetase (EC 5.4.99.-, 5.4.99.25, 5.4.99.44, 5.4.99.45), encoded by DEG1 or PUS2 or PUS4 or PUS1.
- phosphate + uridine <=> alpha-D-ribose 1-phosphate(2-) + uracil in the cytoplasm. pyrimidine-nucleoside phosphorylase (uracil), no gene assigned.
- ATP + CMP => ADP + CDP in the cytoplasm. cytidylate kinase (CMP), encoded by URA6.
- H2O + uridine 2'-phosphate => phosphate + uridine in the cytoplasm. alkaline phosphatase (EC 3.1.3.-), no gene assigned. added after the Biolog update (PR #149); rhea:37355;uridine 2'-phosphate_P Source
- ATP + uridine => ADP + H+ + UMP in the cytoplasm. uridine kinase (ATP:uridine) (EC 2.7.1.48), encoded by DAS2 or URK1.
- GTP + uridine => GDP + H+ + UMP in the cytoplasm. uridine kinase (GTP:uridine) (EC 2.7.1.48), encoded by DAS2 or URK1.
- H2O + uridine => D-ribose + uracil in the cytoplasm. uridine hydrolase (EC 3.2.2.3), encoded by URH1. PMID 23670538.
- H2O + 3'-UMP => phosphate + uridine in the cytoplasm. Uridine 3'-monophosphate phosphohydrolase (EC 3.1.3.6), no gene assigned. added after the Biolog update (PR #149); rhea:27890;3'-UMP_P Source
- H2O + cytidine 2'-phosphate => cytidine + phosphate in the cytoplasm. alkaline phosphatase (EC 3.1.3.-), no gene assigned. added after the Biolog update (PR #149); rhea:37351;cytidine 2'-phosphate_P Source
- cytidine + H+ + H2O => ammonium + uridine in the cytoplasm. cytidine deaminase (EC 3.5.4.5), encoded by CDD1.
- cytidine + GTP => CMP + GDP + H+ in the cytoplasm. cytidine kinase (GTP) (EC 2.7.1.48), encoded by URK1.
- ATP + cytidine => ADP + CMP + H+ in the cytoplasm. cytidine kinase (ATP) (EC 2.7.1.48), encoded by URK1 or DAS2. New rxns from databases curation (PR #304)
- cytidine + H2O => cytosine + D-ribose in the cytoplasm. cytidine nucleosidase (EC 3.2.2.3), encoded by URH1. New rxns from databases curation (PR #304)
- H2O + thymidine 3'-monophosphate => phosphate + thymidine in the cytoplasm. deoxynucleotide 3'-phosphatase (EC 3.1.3.34), no gene assigned. added after the Biolog update (PR #149); rhea:37247;thymidine 3'-monophosphate_P Source
- H2O + thymidine 5'-monophosphate => phosphate + thymidine in the cytoplasm. nucleotide-specific phosphatase (thymidine 5'-monophosphate), no gene assigned. added after the Biolog update (PR #149); thymidine 5'-monophosphate_P Source
- H+ + H2O + 5-methylcytosine => ammonium + thymine in the cytoplasm. 5-methylcytosine deaminase (EC 3.5.4.1), encoded by FCY1. New rxns from databases curation (PR #304)
- ATP + CDP => ADP + CTP in the mitochondrion. nucleoside diphosphate kinase (EC 2.7.4.6), encoded by YNK1. New rxns from databases curation (PR #304)
- ATP + dADP => ADP + dATP in the mitochondrion. nucleoside diphosphate kinase (EC 2.7.4.6), encoded by YNK1. New rxns from databases curation (PR #304)
- ATP + dCDP => ADP + dCTP in the mitochondrion. nucleoside diphosphate kinase (EC 2.7.4.6), encoded by YNK1. New rxns from databases curation (PR #304)
- ATP + dGDP => ADP + dGTP in the mitochondrion. nucleoside diphosphate kinase (EC 2.7.4.6), encoded by YNK1. New rxns from databases curation (PR #304)
- ATP + dTDP => ADP + dTTP in the mitochondrion. nucleoside diphosphate kinase (EC 2.7.4.6), encoded by YNK1. New rxns from databases curation (PR #304)
- ATP + GDP => ADP + GTP in the mitochondrion. nucleoside diphosphate kinase (EC 2.7.4.6), encoded by YNK1. New rxns from databases curation (PR #304)
- ATP + IDP => ADP + ITP in the mitochondrion. nucleoside diphosphate kinase (EC 2.7.4.6), encoded by YNK1. New rxns from databases curation (PR #304)
- ATP + dIDP <=> ADP + dITP in the mitochondrion. nucleoside diphosphate kinase (EC 2.7.4.6), encoded by YNK1. New rxns from databases curation (PR #304)
- ATP + dUDP <=> ADP + dUTP in the mitochondrion. nucleoside diphosphate kinase (EC 2.7.4.6), encoded by YNK1. New rxns from databases curation (PR #304)
- H+ + UDP + TRX1 => dUDP + H2O + TRX1 disulphide in the cytoplasm. ribonucleotide reductase (EC 1.17.4.1), encoded by RNR1 or RNR4 or RNR3 or RNR2.
- H+ + UDP + TRX1 => dUDP + H2O + TRX1 disulphide in the nucleus. ribonucleotide reductase (EC 1.17.4.1), encoded by RNR1 or RNR4 or RNR3 or RNR2.

Genes: URA2, CPA2, CPA1, URA7, URA8, CDD1, URK1, FCY1, DCD1, URA4, CDC8, HAM1, DUT1, URA1, YND1, GDA1, YNK1, URA5, URA10, URA3, TRX2, RNR1, RNR4, RNR3, RNR2, CDC21, URA6, FUR1, DAS2, DEG1, PUS2, PUS4, PUS1, YGK1, YBR242W, URH1